Type: peptide

Targets:
- GAL1 receptor [GALR1] (agonist, full agonist; pIC50 9.6-9.9; human; PMID 11481429, 9168941, 9685625)
- GAL1 receptor [Galr1] (agonist, full agonist; pKi 9.2-9.8; rat; PMID 9722565, 8562318)
- GAL1 receptor [Galr1] (agonist, full agonist; pIC50 10.2-10.2; rat; PMID 9168941, 9108306)
- GAL1 receptor [GALR1] (agonist, full agonist; pKi 9.1-10.5; human; PMID 9808667, 9880084, 7524088, 11600206)
- GAL2 receptor [GALR2] (agonist, full agonist; pKi 8.6-9.1; human; PMID 9880084, 11600206, 9480833)
- GAL2 receptor [Galr2] (agonist, full agonist; pIC50 8.6-9.0; rat; PMID 9427506, 11481429, 9108306)
- GAL2 receptor [Galr2] (agonist, full agonist; pKi 8.6; rat; PMID 9722565)
- GAL2 receptor [GALR2] (agonist, full agonist; pIC50 9.3; human; PMID 9685625)
- GAL2 receptor [GALR2] (agonist, full agonist; pEC50 7.9-9.2; human; PMID 9880084, 9685625)
- GAL3 receptor [Galr3] (agonist, full agonist; pKi 7.3; rat; PMID 9722565)
- GAL3 receptor [GALR3] (agonist, full agonist; pIC50 7.1; human; PMID 9832121)
- GAL3 receptor [GALR3] (agonist, full agonist; pKi 7.2; human; PMID 9722565, 9880084)

Ligand: galanin